YHL009W-A (SGD:S000007371)
GO-CAM causal activity model. Organism: Saccharomyces cerevisiae S288C.

Annotated activities:
- YHL009W-A has RNA binding [sequence similarity: PMID 9582191]
- YHL009W-A acts in retrotransposition [sequence similarity: PMID 9582191]
- YHL009W-A has zinc ion binding [automatically integrated combinatorial: PMID 30358795]
Other statements:
- YHL009W-A (located in retrotransposon nucleocapsid) [sequence similarity: PMID 9582191]